# Card11 (caspase recruitment domain family, member 11)

Organism: Mus musculus
Source: PhosphoSitePlus regulatory sites

Modified sites with a known effect (6):
- S564 phosphorylation: QPHRSRSsIMSITAE | function: activity, induced; molecular association, regulation; enzymatic activity, induced | process: signaling pathway regulation | protein binding: Bcl-10 (induced) | note: antigen receptor signaling | PMID 16356855; 19917688; 31391255
- S567 phosphorylation: RSRSSIMsITAEPPG | function: enzymatic activity, induced | process: signaling pathway regulation | note: antigen receptor signaling | PMID 31391255
- S577 phosphorylation: AEPPGNDsIVRRCKE | function: enzymatic activity, induced | process: signaling pathway regulation | note: antigen receptor signaling | PMID 31391255
- S620 phosphorylation: RYSFGPPsIHSSSSS | function: activity, inhibited | PMID 19917688
- S649 phosphorylation: NLMLRKFsLERPFRP | function: activity, inhibited | process: apoptosis, altered; cell growth, altered | PMID 19917688
- S657 phosphorylation: LERPFRPsVTSGGHV | function: activity, induced; molecular association, regulation | protein binding: Bcl-10 (induced) | PMID 16356855; 19917688

Protein type: Adaptor/scaffold
UniProt: Q8CIS0
